Reactions with no subsystem in an organism that the file does not name (part 5 of 8)
Subsystem of OptFlux repository model EctoGEM-1.0, a genome-scale metabolic model of an organism that the file does not name. It holds 1866 reactions.

- metacyc:MONO-VINYL-PROTOCHLOROPHYLLIDE-A + 2 metacyc:ATP + 2 metacyc:WATER + 2 metacyc:Reduced-ferredoxins → 2 metacyc:ADP + 2 metacyc:Oxidized-ferredoxins + 2 metacyc:Pi + metacyc:CHLOROPHYLLIDE-A in the cell. metacyc:RXN-11902, no gene assigned.
- 2 metacyc:Reduced-ferredoxins + metacyc:Ox-Thioredoxin ⇌ 2 metacyc:Oxidized-ferredoxins + metacyc:Red-Thioredoxin in the cell. metacyc:RXN-9944, no gene assigned.
- metacyc:Oxidized-ferredoxins + metacyc:HYDROGEN-MOLECULE ⇌ metacyc:Reduced-ferredoxins + 2 metacyc:PROTON in the cell. metacyc:HYDROG-RXN, no gene assigned.
- metacyc:BUTANEDIOL + metacyc:NAD ⇌ metacyc:CPD-10353 + metacyc:NADH + metacyc:PROTON in the cell. metacyc:RR-BUTANEDIOL-DEHYDROGENASE-RXN, no gene assigned.
- metacyc:L-CYSTATHIONINE ⇌ metacyc:PROTON + metacyc:CPD-15056 + metacyc:CYS in the cell. metacyc:RXN-14048, no gene assigned.
- metacyc:HOMO-SER ⇌ metacyc:WATER + metacyc:CPD-15056 + metacyc:PROTON in the cell. metacyc:RXN-14049, no gene assigned.
- metacyc:CTP + metacyc:WATER → metacyc:CDP + metacyc:Pi + metacyc:PROTON in the cell. metacyc:RXN-12195, no gene assigned.
- metacyc:Aldehydes + metacyc:NAD-P-OR-NOP + metacyc:WATER ⇌ metacyc:NADH-P-OR-NOP + metacyc:Carboxylates + 2 metacyc:PROTON in the cell. metacyc:ALDEHYDE-DEHYDROGENASE-NADORNOP+-RXN, no gene assigned.
- metacyc:NADPH + metacyc:PROTON + metacyc:CPD-10283 → metacyc:NADP + metacyc:CPD-14276 in the cell. metacyc:RXN-13299, no gene assigned.
- metacyc:CPD-14276 → metacyc:CPD-14281 + metacyc:WATER in the cell. metacyc:RXN-13303, no gene assigned.
- metacyc:ADENOSINE + metacyc:WATER → metacyc:INOSINE + metacyc:AMMONIA in the cell. metacyc:ADENODEAMIN-RXN, no gene assigned.
- metacyc:CPD-13378 + 2 metacyc:WATER → 2 metacyc:GALACTOSE + metacyc:CPD-13375 in the cell. metacyc:RXN-12400, no gene assigned.
- metacyc:ATP + metacyc:PYRUVATE + metacyc:WATER → 2 metacyc:PROTON + metacyc:Pi + metacyc:PHOSPHO-ENOL-PYRUVATE + metacyc:AMP in the cell. metacyc:PEPSYNTH-RXN, no gene assigned.
- metacyc:DI-H-OROTATE + metacyc:WATER ⇌ metacyc:CARBAMYUL-L-ASPARTATE + metacyc:PROTON in the cell. metacyc:DIHYDROOROT-RXN, no gene assigned.
- metacyc:OXYGEN-MOLECULE + metacyc:NADPH + 2 metacyc:PROTON + metacyc:CHLOROPHYLLIDE-A → metacyc:CPD-7015 + metacyc:NADP + metacyc:WATER in the cell. metacyc:RXN-7676, no gene assigned.
- metacyc:WATER + metacyc:1-Haloalkanes → metacyc:Halides + metacyc:Primary-Alcohols in the cell. metacyc:HALOALKANE-DEHALOGENASE-RXN, no gene assigned.
- metacyc:Primary-Alcohols + 2 metacyc:Cytochromes-C550-Ox ⇌ metacyc:Aldehydes + 2 metacyc:Cytochromes-C550-Red in the cell. metacyc:RXN-11333, no gene assigned.
- metacyc:Aldehydes + metacyc:NADP + metacyc:WATER → metacyc:NADPH + metacyc:Carboxylates + 2 metacyc:PROTON in the cell. metacyc:ALDEHYDE-DEHYDROGENASE-NADP+-RXN, no gene assigned.
- metacyc:OXYGEN-MOLECULE + metacyc:NADPH + metacyc:PROTON + metacyc:CPD-8606 → metacyc:NADP + metacyc:WATER + metacyc:CPD-8607 in the cell. metacyc:RXN66-11, no gene assigned.
- metacyc:WATER + metacyc:Glycerophosphodiesters → metacyc:GLYCEROL-3P + metacyc:PROTON + metacyc:Alcohols in the cell. metacyc:GLYCPDIESTER-RXN, no gene assigned.
- metacyc:ATP + metacyc:FMN + metacyc:PROTON → metacyc:FAD + metacyc:PPI in the cell. metacyc:FADSYN-RXN, no gene assigned.
- metacyc:GLC-6-P + metacyc:NADP ⇌ metacyc:NADPH + metacyc:PROTON + metacyc:D-6-P-GLUCONO-DELTA-LACTONE in the cell. metacyc:GLU6PDEHYDROG-RXN, no gene assigned.
- metacyc:D-6-P-GLUCONO-DELTA-LACTONE + metacyc:WATER → metacyc:CPD-2961 + metacyc:PROTON in the cell. metacyc:6PGLUCONOLACT-RXN, no gene assigned.
- metacyc:NAD-P-OR-NOP + metacyc:CPD-2961 → metacyc:NADH-P-OR-NOP + metacyc:RIBULOSE-5P + metacyc:CARBON-DIOXIDE in the cell. metacyc:6PGLUCONDEHYDROG-RXN, no gene assigned.
- metacyc:RIBULOSE-5P → metacyc:FORMATE + metacyc:DIHYDROXY-BUTANONE-P + metacyc:PROTON in the cell. metacyc:DIOHBUTANONEPSYN-RXN, no gene assigned.
- metacyc:AMINO-RIBOSYLAMINO-1H-3H-PYR-DIONE + metacyc:DIHYDROXY-BUTANONE-P → metacyc:Pi + metacyc:DIMETHYL-D-RIBITYL-LUMAZINE + 2 metacyc:WATER + metacyc:PROTON in the cell. metacyc:LUMAZINESYN-RXN, no gene assigned.
- metacyc:Alpha-hydroxyphytoceramides + metacyc:WATER ⇌ metacyc:Hydroxy-fatty-acids + metacyc:PHYTOSPINGOSINE in the cell. metacyc:CERAMIDASE-YEAST-RXN, no gene assigned.
- metacyc:CPD-12904 + metacyc:WATER → metacyc:CPD-12905 in the cell. metacyc:RXN-11919, no gene assigned.
- metacyc:Sphingomyelins + metacyc:WATER → metacyc:CPD-481 + metacyc:Fatty-Acids in the cell. metacyc:RXN-12339, no gene assigned.
- metacyc:UTP + metacyc:WATER → metacyc:UDP + metacyc:Pi + metacyc:PROTON in the cell. metacyc:RXN-12196, no gene assigned.
- metacyc:NAD + metacyc:D-GLUCURONOLACTONE + 2 metacyc:WATER ⇌ 3 metacyc:PROTON + metacyc:NADH + metacyc:D-GLUCARATE in the cell. metacyc:RXN-14225, no gene assigned.
- metacyc:PROTON + metacyc:NADH-P-OR-NOP + metacyc:HYDROXY-METHYL-BUTENYL-DIP → metacyc:NAD-P-OR-NOP + metacyc:CPD-4211 + metacyc:WATER in the cell. metacyc:RXN0-884, no gene assigned.
- metacyc:GLN + metacyc:WATER → metacyc:GLT + metacyc:PROTON + metacyc:AMMONIA in the cell. metacyc:GLUTAMIN-RXN, no gene assigned.
- metacyc:PROTOHEME + 3 metacyc:OXYGEN-MOLECULE + 2 metacyc:PROTON + 3 metacyc:Donor-H2 → 3 metacyc:Acceptor + metacyc:CARBON-MONOXIDE + metacyc:FE+2 + metacyc:BILIVERDINE + 3 metacyc:WATER in the cell. metacyc:HEME-OXYGENASE-DECYCLIZING-RXN, no gene assigned.
- metacyc:Reduced-ferredoxins + metacyc:BILIVERDINE → metacyc:Oxidized-ferredoxins + metacyc:3Z-PHYTOCHROMOBILIN in the cell. metacyc:1.3.7.4-RXN, no gene assigned.
- metacyc:Plastocyanin-Reduced + metacyc:Light + metacyc:Oxidized-ferredoxins → metacyc:Reduced-ferredoxins + metacyc:Oxidized-Plastocyanins in the cell. metacyc:RXN490-3650, no gene assigned.
- metacyc:PLASTOQUINOL-1 + 2 metacyc:Oxidized-Plastocyanins + 2 metacyc:PROTON → 2 metacyc:Plastocyanin-Reduced + metacyc:PLASTOQUINONE + 4 metacyc:PROTON in the cell. metacyc:PLASTOQUINOL--PLASTOCYANIN-REDUCTASE-RXN, no gene assigned.
- metacyc:PHENYLACETALDEHYDE + metacyc:NADH + metacyc:PROTON → metacyc:NAD + metacyc:CPD-7035 in the cell. metacyc:RXN-7700, no gene assigned.
- metacyc:PREGNENOLONE + metacyc:NAD → metacyc:PROGESTERONE + metacyc:PROTON + metacyc:NADH in the cell. metacyc:RXN-9722, no gene assigned.
- metacyc:PROTON + 2 metacyc:DIMETHYL-D-RIBITYL-LUMAZINE → metacyc:RIBOFLAVIN + metacyc:AMINO-RIBOSYLAMINO-1H-3H-PYR-DIONE in the cell. metacyc:RIBOFLAVIN-SYN-RXN, no gene assigned.
- metacyc:RIBOFLAVIN + metacyc:ATP → metacyc:ADP + metacyc:FMN + metacyc:PROTON in the cell. metacyc:RIBOFLAVINKIN-RXN, no gene assigned.
- metacyc:L-CITRULLINE + metacyc:PROTON + metacyc:WATER → metacyc:CARBON-DIOXIDE + metacyc:L-ORNITHINE + metacyc:AMMONIA in the cell. metacyc:CITRULLINASE-RXN, no gene assigned.
- metacyc:L-ORNITHINE → metacyc:PRO + metacyc:AMMONIUM in the cell. metacyc:ORNITHINE-CYCLODEAMINASE-RXN, no gene assigned.
- metacyc:AMMONIUM → metacyc:AMMONIUM in the cell. metacyc:RXN-9615, no gene assigned.
- metacyc:ATP + metacyc:PRO + metacyc:PROTON + metacyc:PRO-tRNAs → metacyc:AMP + metacyc:PPI + metacyc:Charged-PRO-tRNAs in the cell. metacyc:PROLINE--TRNA-LIGASE-RXN, no gene assigned.
- metacyc:UROPORPHYRINOGEN-III + 4 metacyc:PROTON → 4 metacyc:CARBON-DIOXIDE + metacyc:COPROPORPHYRINOGEN_III in the cell. metacyc:UROGENDECARBOX-RXN, no gene assigned.
- 2 metacyc:S-ADENOSYLMETHIONINE + metacyc:COPROPORPHYRINOGEN_III → 2 metacyc:CH33ADO + 2 metacyc:MET + 2 metacyc:CARBON-DIOXIDE + metacyc:PROTOPORPHYRINOGEN in the cell. metacyc:HEMN-RXN, no gene assigned.
- metacyc:ATP + metacyc:MET + metacyc:PROTON + metacyc:MET-tRNAs → metacyc:Charged-MET-tRNAs + metacyc:PPI + metacyc:AMP in the cell. metacyc:METHIONINE--TRNA-LIGASE-RXN, no gene assigned.
- metacyc:PROTOPORPHYRINOGEN + 3 metacyc:OXYGEN-MOLECULE → metacyc:PROTOPORPHYRIN_IX + 3 metacyc:HYDROGEN-PEROXIDE in the cell. metacyc:PROTOPORGENOXI-RXN, no gene assigned.
- metacyc:ATP + metacyc:MG+2 + metacyc:WATER + metacyc:PROTOPORPHYRIN_IX → metacyc:MG-PROTOPORPHYRIN + 3 metacyc:PROTON + metacyc:Pi + metacyc:ADP in the cell. metacyc:RXN1F-20, no gene assigned.
- metacyc:NAD + metacyc:ISOBUTANOL ⇌ metacyc:CPD-7000 + metacyc:NADH + metacyc:PROTON in the cell. metacyc:RXN-7657, no gene assigned.
- 3 metacyc:PROTON + metacyc:CPD-18 + metacyc:MALONYL-COA + 2 metacyc:NADPH → 2 metacyc:NADP + metacyc:CO-A + metacyc:CPD-12646 + metacyc:WATER + metacyc:CARBON-DIOXIDE in the cell. metacyc:RXN-11675, no gene assigned.
- metacyc:INDOLEYL-CPD + 2 metacyc:WATER → metacyc:INDOLE ACETATE AUXIN + metacyc:PROTON + metacyc:AMMONIA in the cell. metacyc:RXN-1404, no gene assigned.
- metacyc:PYRIDOXAMINE + metacyc:ATP ⇌ metacyc:PYRIDOXAMINE-5P + metacyc:PROTON + metacyc:ADP in the cell. metacyc:PYRAMKIN-RXN, no gene assigned.
- metacyc:CPD-12915 + metacyc:NADPH + metacyc:PROTON → metacyc:CPD-4125 + metacyc:NADP in the cell. metacyc:RXN-11939, no gene assigned.
- metacyc:NADP + metacyc:CPD-659 → metacyc:TYR + metacyc:CARBON-DIOXIDE + metacyc:NADPH in the cell. metacyc:RXN-5682, no gene assigned.
- metacyc:OXYGEN-MOLECULE + metacyc:NADPH + metacyc:CPD-4573 → metacyc:44-DIMETHYL-CHOLESTA-812-24-TRIENOL + metacyc:NADP + metacyc:FORMATE + metacyc:WATER in the cell. metacyc:RXN66-305, no gene assigned.
- metacyc:CPD-11522 + metacyc:WATER → metacyc:CPD-11523 in the cell. metacyc:RXN-10704, no gene assigned.
- metacyc:NAD + metacyc:CPD-11523 → metacyc:NADH + metacyc:CPD-11524 + metacyc:PROTON in the cell. metacyc:RXN-10702, no gene assigned.
- metacyc:NADP + metacyc:NADH + metacyc:PROTON → metacyc:NAD + metacyc:NADPH + metacyc:PROTON in the cell. metacyc:TRANS-RXN0-277, no gene assigned.
- metacyc:Protein-L-lysine + metacyc:CPD-14378 ⇌ metacyc:N-4-aminobutylidene-enzyme-lysine + metacyc:CPD-313 + metacyc:PROTON in the cell. metacyc:RXN-13415, no gene assigned.
- metacyc:5-ALPHA-CHOLESTA-724-DIEN-3-BETA-OL + metacyc:OXYGEN-MOLECULE + metacyc:PROTON + metacyc:NADH-P-OR-NOP → metacyc:NAD-P-OR-NOP + 2 metacyc:WATER + metacyc:CPD-8646 in the cell. metacyc:RXN66-26, no gene assigned.
- metacyc:WATER + metacyc:CPD-10773 → metacyc:CPD-10774 in the cell. metacyc:RXN-10017, no gene assigned.
- metacyc:AGMATHINE + metacyc:WATER → metacyc:PROTON + metacyc:AMMONIA + metacyc:CPD-597 in the cell. metacyc:AGMATINE-DEIMINASE-RXN, no gene assigned.
- metacyc:PROTON + metacyc:NADH + metacyc:Alkyl-Hydro-Peroxides → metacyc:NAD + metacyc:WATER + metacyc:Alcohols in the cell. metacyc:R4-RXN, no gene assigned.
- metacyc:CPD-14705 + metacyc:WATER → metacyc:CPD-14706 + metacyc:GLY in the cell. metacyc:RXN-13677, no gene assigned.
- metacyc:ATP + metacyc:GLY + metacyc:L-GAMMA-GLUTAMYLCYSTEINE → metacyc:ADP + metacyc:PROTON + metacyc:Pi + metacyc:GLUTATHIONE in the cell. metacyc:GLUTATHIONE-SYN-RXN, no gene assigned.
- metacyc:3b-hydroxy-D5-steroids + metacyc:NAD ⇌ metacyc:3-oxo-D5-steroids + metacyc:NADH + metacyc:PROTON in the cell. metacyc:1.1.1.145-RXN, no gene assigned.
- metacyc:GAP + metacyc:PYRUVATE + metacyc:PROTON → metacyc:DEOXYXYLULOSE-5P + metacyc:CARBON-DIOXIDE in the cell. metacyc:DXS-RXN, no gene assigned.
- metacyc:UROPORPHYRINOGEN-III + 2 metacyc:S-ADENOSYLMETHIONINE ⇌ metacyc:DIHYDROSIROHYDROCHLORIN + metacyc:PROTON + 2 metacyc:ADENOSYL-HOMO-CYS in the cell. metacyc:RXN-13403, no gene assigned.
- metacyc:MONO-VINYL-PROTOCHLOROPHYLLIDE-A + metacyc:PROTON + metacyc:NADPH → metacyc:CHLOROPHYLLIDE-A + metacyc:NADP in the cell. metacyc:RXN1F-10, no gene assigned.
- metacyc:CPD-707 + metacyc:NADP → metacyc:CPD-8135 + metacyc:PROTON + metacyc:NADPH in the cell. metacyc:RXN-4242, no gene assigned.
- metacyc:OXYGEN-MOLECULE + metacyc:NADPH + metacyc:PROTON + metacyc:CPD-8607 → metacyc:NADP + 2 metacyc:WATER + metacyc:CPD-8608 in the cell. metacyc:RXN66-12, no gene assigned.
- metacyc:4-GUANIDO-BUTYRAMIDE + metacyc:WATER → metacyc:PROTON + metacyc:AMMONIA + metacyc:CPD-592 in the cell. metacyc:GUANIDINOBUTANAMIDE-NH3-RXN, no gene assigned.
- metacyc:WATER + metacyc:CPD-592 → metacyc:UREA + metacyc:4-AMINO-BUTYRATE in the cell. metacyc:GUANIDINOBUTYRASE-RXN, no gene assigned.
- metacyc:NADPH + 2 metacyc:Fe-siderophores + metacyc:PROTON → 2 metacyc:Siderophore + metacyc:NADP + 2 metacyc:FE+2 in the cell. metacyc:RXN0-6555, no gene assigned.
- 2 metacyc:OXYGEN-MOLECULE + 2 metacyc:FE+2 → 2 metacyc:SUPER-OXIDE + 2 metacyc:FE+3 in the cell. metacyc:RXN-12541, no gene assigned.
- metacyc:Saturated-Fatty-Acyl-CoA + metacyc:NADP → metacyc:TRANS-D2-ENOYL-COA + metacyc:NADPH + metacyc:PROTON in the cell. metacyc:TRANSENOYLCOARED-RXN, no gene assigned.
- metacyc:NONAPRENYL-4-HYDROXYBENZOATE + metacyc:NADPH + metacyc:PROTON + metacyc:OXYGEN-MOLECULE → metacyc:CPD-9896 + metacyc:WATER + metacyc:NADP in the cell. metacyc:RXN-9278, no gene assigned.
- metacyc:WATER + metacyc:CPD-10775 → metacyc:CPD-10776 in the cell. metacyc:RXN-10018, no gene assigned.
- metacyc:UDP + metacyc:WATER → metacyc:UMP + metacyc:PROTON + metacyc:Pi in the cell. metacyc:RXN-12197, no gene assigned.
- metacyc:NAD + metacyc:CPD-7032 ⇌ metacyc:NADH + metacyc:PROTON + metacyc:CPD-7031 in the cell. metacyc:RXN-7693, no gene assigned.
- metacyc:ATP + metacyc:GLC-1-P + metacyc:PROTON → metacyc:ADP-D-GLUCOSE + metacyc:PPI in the cell. metacyc:GLUC1PADENYLTRANS-RXN, no gene assigned.
- metacyc:OXYGEN-MOLECULE + metacyc:NADPH + metacyc:PROTON + metacyc:CPD-14736 → metacyc:NADP + metacyc:WATER + metacyc:3-HYDROXY-L-KYNURENINE in the cell. metacyc:KYNURENINE-3-MONOOXYGENASE-RXN, no gene assigned.
- metacyc:CHITIN + metacyc:WATER → metacyc:Chitodextrins in the cell. metacyc:3.2.1.14-RXN, no gene assigned.
- metacyc:DNA-N + metacyc:WATER ⇌ metacyc:3-Hydroxy-Terminated-DNAs + metacyc:5-Phospho-terminated-DNAs in the cell. metacyc:3.1.21.7-RXN, no gene assigned.
- metacyc:a-glycopeptide-D-mannosyl-Nsup4sup-N-ace + metacyc:WATER ⇌ metacyc:CPD-14375 + metacyc:N-acetyl-D-glucosamine-asparagine in the cell. metacyc:3.2.1.96-RXN, no gene assigned.
- metacyc:CPD-1103 + metacyc:WATER → metacyc:GLC + metacyc:HCN + metacyc:4-HYDROXYBENZALDEHYDE in the cell. metacyc:RXN-13600, no gene assigned.
- metacyc:Reduced-Flavoproteins + metacyc:OXYGEN-MOLECULE + metacyc:4-HYDROXYBENZALDEHYDE → metacyc:CPD-7616 + metacyc:Oxidized-Flavoproteins + metacyc:WATER in the cell. metacyc:RXN-8872, no gene assigned.
- metacyc:L-DEHYDRO-ASCORBATE + metacyc:WATER → metacyc:CPD-13907 in the cell. metacyc:RXN-12862, no gene assigned.
- metacyc:CPD-13907 → 3 metacyc:PROTON + metacyc:CPD-13914 in the cell. metacyc:RXN-12869, no gene assigned.
- metacyc:CPD-13914 → metacyc:CPD-13910 in the cell. metacyc:RXN-12872, no gene assigned.
- metacyc:2-Acylglycero-Phosphocholines + metacyc:WATER ⇌ metacyc:Carboxylates + metacyc:PROTON + metacyc:L-1-GLYCERO-PHOSPHORYLCHOLINE in the cell. metacyc:LYSOPHOSPHOLIPASE-RXN, no gene assigned.
- metacyc:GLYCEROPHOSPHOGLYCEROL + metacyc:WATER ⇌ metacyc:GLYCEROL-3P + metacyc:PROTON + metacyc:GLYCEROL in the cell. metacyc:RXN-14073, no gene assigned.
- metacyc:CPD-13172 + metacyc:PROTON + metacyc:CPD-173 ⇌ metacyc:CPD-13174 + metacyc:WATER in the cell. metacyc:RXN-12252, no gene assigned.
- metacyc:ISOCHORISMATE + metacyc:WATER ⇌ metacyc:PYRUVATE + metacyc:DIHYDRO-DIOH-BENZOATE in the cell. metacyc:ISOCHORMAT-RXN, no gene assigned.
- metacyc:ATP + metacyc:PYRUVATE + metacyc:HCO3 → metacyc:PROTON + metacyc:ADP + metacyc:OXALACETIC_ACID + metacyc:Pi in the cell. metacyc:PYRUVATE-CARBOXYLASE-RXN, no gene assigned.
- metacyc:OXYGEN-MOLECULE + metacyc:NADPH + metacyc:PROTON + metacyc:CPD-7015 → metacyc:CPD-7014 + metacyc:NADP + 2 metacyc:WATER in the cell. metacyc:RXN-7677, no gene assigned.
- metacyc:CPD-11526 + metacyc:WATER → metacyc:CPD-11527 in the cell. metacyc:RXN-10705, no gene assigned.
- metacyc:NAD + metacyc:CPD-11527 → metacyc:NADH + metacyc:CPD-11528 + metacyc:PROTON in the cell. metacyc:RXN-10703, no gene assigned.
- metacyc:NADPH + metacyc:2-ACETO-2-HYDROXY-BUTYRATE + metacyc:PROTON → metacyc:NADP + metacyc:1-KETO-2-METHYLVALERATE in the cell. metacyc:ACETOOHBUTREDUCTOISOM-RXN, no gene assigned.
- metacyc:1-KETO-2-METHYLVALERATE → metacyc:2-KETO-3-METHYL-VALERATE + metacyc:WATER in the cell. metacyc:DIHYDROXYMETVALDEHYDRAT-RXN, no gene assigned.
- metacyc:WATER + metacyc:CPD-67 → metacyc:Pi + metacyc:GLYCOLLATE in the cell. metacyc:GPH-RXN, no gene assigned.
- metacyc:NAD + metacyc:WATER + metacyc:IMIDAZOLE_ACETALDEHYDE → metacyc:NADH + metacyc:4-IMIDAZOLEACETATE + 2 metacyc:PROTON in the cell. metacyc:RXN-10089, no gene assigned.
- metacyc:CPD-11497 + metacyc:NAD ⇌ metacyc:NADH + metacyc:PROTON + metacyc:CPD-11876 in the cell. metacyc:RXN-10915, no gene assigned.
- metacyc:NADH-P-OR-NOP + metacyc:L-ASPARTATE-SEMIALDEHYDE + metacyc:PROTON → metacyc:NAD-P-OR-NOP + metacyc:HOMO-SER in the cell. metacyc:HOMOSERDEHYDROG-RXN, no gene assigned.
- metacyc:ATP + metacyc:HOMO-SER → metacyc:ADP + metacyc:O-PHOSPHO-L-HOMOSERINE + metacyc:PROTON in the cell. metacyc:HOMOSERKIN-RXN, no gene assigned.
- metacyc:ASCORBATE + metacyc:CPD1F-133 + metacyc:PROTON → metacyc:CPD1F-131 + metacyc:L-DEHYDRO-ASCORBATE + metacyc:WATER in the cell. metacyc:RXN-7984, no gene assigned.
- metacyc:DEOXYCYTIDINE + metacyc:WATER → metacyc:DEOXYURIDINE + metacyc:AMMONIA in the cell. metacyc:CYTIDEAM-RXN, no gene assigned.
- metacyc:Ribonucleoside-Monophosphates + metacyc:WATER → metacyc:Ribonucleosides + metacyc:Pi in the cell. metacyc:5-NUCLEOTID-RXN, no gene assigned.
- metacyc:CHITIN + metacyc:WATER → metacyc:CHITOBIOSE in the cell. metacyc:RXN-12554, no gene assigned.
- metacyc:CPDQT-4 + metacyc:WATER → metacyc:Pi + metacyc:L-GALACTOSE in the cell. metacyc:RXNQT-4142, no gene assigned.
- metacyc:CIT ⇌ metacyc:CIS-ACONITATE + metacyc:WATER in the cell. metacyc:ACONITATEDEHYDR-RXN, no gene assigned.
- metacyc:CPD-12279 + metacyc:WATER → metacyc:AMMONIA + metacyc:GLYOX in the cell. metacyc:RXN-13329, no gene assigned.
- metacyc:THREO-DS-ISO-CITRATE ⇌ metacyc:SUC + metacyc:GLYOX in the cell. metacyc:ISOCIT-CLEAV-RXN, no gene assigned.
- metacyc:FUM + 2 metacyc:PROTON + 2 metacyc:E- ⇌ metacyc:SUC in the cell. metacyc:RXN0-5245, no gene assigned.
- metacyc:GERANYL-PP + metacyc:WATER → metacyc:PPI + metacyc:CPD-8997 in the cell. metacyc:4.2.3.25-RXN, no gene assigned.
- metacyc:D-MYO-INOSITOL-4-PHOSPHATE + metacyc:WATER → metacyc:Pi + metacyc:MYO-INOSITOL in the cell. metacyc:RXN-10952, no gene assigned.
- metacyc:CPD-1099 + metacyc:CPD-458 ⇌ metacyc:MYO-INOSITOL + metacyc:CPD-170 in the cell. metacyc:2.4.1.67-RXN, no gene assigned.
- metacyc:MYO-INOSITOL + metacyc:OXYGEN-MOLECULE → metacyc:GLUCURONATE + metacyc:WATER + metacyc:PROTON in the cell. metacyc:MYO-INOSITOL-OXYGENASE-RXN, no gene assigned.
- metacyc:CDP + metacyc:WATER → metacyc:CMP + metacyc:Pi + metacyc:PROTON in the cell. metacyc:RXN-12198, no gene assigned.
- metacyc:CPD-4143 + metacyc:NADPH + metacyc:PROTON + metacyc:OXYGEN-MOLECULE → metacyc:CPD-4162 + 2 metacyc:WATER + metacyc:NADP in the cell. metacyc:RXN-4243, no gene assigned.
- metacyc:INDOLEYL-CPD + metacyc:WATER → metacyc:CPD-237 in the cell. metacyc:RXN-7567, no gene assigned.
- metacyc:ITP + metacyc:WATER → metacyc:IMP + metacyc:PROTON + metacyc:PPI in the cell. metacyc:RXN0-6382, no gene assigned.
- metacyc:NADPH + metacyc:ACRYLYL-COA + metacyc:PROTON → metacyc:NADP + metacyc:PROPIONYL-COA in the cell. metacyc:RXN-9087, no gene assigned.
- metacyc:NADP + metacyc:PHENYLACETALDOXIME → metacyc:NADPH + metacyc:PROTON + metacyc:CPD-12383 in the cell. metacyc:RXN-11412, no gene assigned.
- metacyc:NADH + metacyc:PROTON + metacyc:3-INDOLYLGLYCOLALDEHYDE → metacyc:NAD + metacyc:INDOLE-3-GLYCOL in the cell. metacyc:RXN-5424, no gene assigned.
- metacyc:NAD + metacyc:SHIKIMATE → metacyc:NADH + metacyc:3-DEHYDRO-SHIKIMATE + metacyc:PROTON in the cell. metacyc:RXN-11174, no gene assigned.
- metacyc:Acceptor + metacyc:NADH + metacyc:PROTON ⇌ metacyc:Donor-H2 + metacyc:NAD in the cell. metacyc:NADH-DEHYDROGENASE-RXN, no gene assigned.
- metacyc:NAD + metacyc:CPD-13757 → metacyc:NADH + metacyc:PROTON + metacyc:CPD-13758 in the cell. metacyc:RXN-12750, no gene assigned.
- metacyc:CPD-9965 + metacyc:WATER ⇌ metacyc:ARACHIDIC_ACID + metacyc:PROTON + metacyc:CO-A in the cell. metacyc:RXN-9629, no gene assigned.
- metacyc:3-Methyl-Saturated-Fatty-Acids + metacyc:ATP + metacyc:CO-A → metacyc:3-Methyl-Saturated-Fatty-Acyl-CoA + metacyc:PPI + metacyc:AMP in the cell. metacyc:RXN66-469, no gene assigned.
- metacyc:3-Methyl-Saturated-Fatty-Acyl-CoA + metacyc:2-KETOGLUTARATE + metacyc:OXYGEN-MOLECULE → metacyc:2-OH-3-Methyl-Saturated-Fatty-Acyl-CoA + metacyc:SUC + metacyc:CARBON-DIOXIDE in the cell. metacyc:RXN66-470, no gene assigned.
- metacyc:CPD-12906 + metacyc:CO-A → metacyc:3-METHYL-CROTONYL-COA + metacyc:ACETYL-COA in the cell. metacyc:RXN-11921, no gene assigned.
- metacyc:CO-A + 2 metacyc:WATER + metacyc:CIS-DIHYDRODIOL-DERIV-PHEAC ⇌ 3 metacyc:PROTON + metacyc:ACETYL-COA + metacyc:3-HYDROXYADIPYL-COA in the cell. metacyc:RXN0-2043, no gene assigned.
- metacyc:Carboxybiotin-BCCP + metacyc:ACETYL-COA ⇌ metacyc:BCCP-dimers + metacyc:MALONYL-COA in the cell. metacyc:RXN0-5055, no gene assigned.
- metacyc:PROTON + metacyc:MALONYL-COA + metacyc:Octanoyl-ACPs → metacyc:3-oxo-decanoyl-ACPs + metacyc:CARBON-DIOXIDE + metacyc:CO-A in the cell. metacyc:RXN-9651, no gene assigned.
- metacyc:ATP + metacyc:LINOLEIC_ACID + metacyc:CO-A → metacyc:PPI + metacyc:AMP + metacyc:CPD-18 in the cell. metacyc:RXN-9673, no gene assigned.
- metacyc:Donor-H2 + metacyc:OXYGEN-MOLECULE + metacyc:CPD-18 → metacyc:GAMMA-LINOLENOYL-COA + metacyc:Acceptor + 2 metacyc:WATER in the cell. metacyc:1.14.19.3-RXN, no gene assigned.
- metacyc:L-PHOSPHATIDATE + metacyc:WATER → metacyc:Pi + metacyc:DIACYLGLYCEROL in the cell. metacyc:PHOSPHATIDATE-PHOSPHATASE-RXN, no gene assigned.
- metacyc:DIACYLGLYCEROL + metacyc:CDP-ETHANOLAMINE → metacyc:L-1-PHOSPHATIDYL-ETHANOLAMINE + metacyc:PROTON + metacyc:CMP in the cell. metacyc:ETHANOLAMINEPHOSPHOTRANSFERASE-RXN, no gene assigned.
- metacyc:2-OXOBUTANOATE + metacyc:PYRUVATE + metacyc:PROTON → metacyc:CARBON-DIOXIDE + metacyc:2-ACETO-2-HYDROXY-BUTYRATE in the cell. metacyc:ACETOOHBUTSYN-RXN, no gene assigned.
- metacyc:ALPHA-METHYL-5-ALPHA-ERGOSTA + metacyc:NADPH + metacyc:PROTON → metacyc:CPD-4081 + metacyc:NADP in the cell. metacyc:RXN-4144, no gene assigned.
- metacyc:Long-Chain-Aldehydes + metacyc:NADP + metacyc:CO-A ⇌ metacyc:NADPH + metacyc:Long-Chain-Acyl-CoAs + metacyc:PROTON in the cell. metacyc:LONG-CHAIN-FATTY-ACYL-COA-REDUCTASE-RXN, no gene assigned.
- metacyc:CPD-369 + metacyc:NAD ⇌ metacyc:CPD-9569 + metacyc:PROTON + metacyc:NADH in the cell. metacyc:L-IDITOL-2-DEHYDROGENASE-RXN, no gene assigned.
- metacyc:G3P + 2 metacyc:PROTON + metacyc:CPD-67 ⇌ metacyc:D-RIBULOSE-15-P2 + metacyc:OXYGEN-MOLECULE in the cell. metacyc:RXN-961, no gene assigned.
- metacyc:OXYGEN-MOLECULE + metacyc:N-5S-5-AMINO-5-CARBOXYPENTANOYL-L-CY → 2 metacyc:WATER + metacyc:ISOPENICILLIN-N in the cell. metacyc:1.21.3.1-RXN, no gene assigned.
- metacyc:PHENYLACETALDOXIME + 2 metacyc:WATER → metacyc:PHENYLACETALDEHYDE + metacyc:HYDROGEN-PEROXIDE + metacyc:AMMONIA in the cell. metacyc:RXN-13537, no gene assigned.
- metacyc:CPD-6262 + metacyc:WATER → metacyc:GLY + metacyc:S-Substituted-L-Cysteines in the cell. metacyc:RXN-6642, no gene assigned.
- metacyc:GLY + metacyc:S-ADENOSYLMETHIONINE → metacyc:ADENOSYL-HOMO-CYS + metacyc:SARCOSINE + metacyc:PROTON in the cell. metacyc:GLYCINE-N-METHYLTRANSFERASE-RXN, no gene assigned.
- 3 metacyc:OXYGEN-MOLECULE + 3 metacyc:NADPH + 2 metacyc:PROTON + metacyc:LANOSTEROL → metacyc:44-DIMETHYL-CHOLESTA-812-24-TRIENOL + metacyc:FORMATE + 4 metacyc:WATER + 3 metacyc:NADP in the cell. metacyc:RXN3O-130, no gene assigned.
- metacyc:CYTIDINE + metacyc:WATER → metacyc:URIDINE + metacyc:AMMONIA in the cell. metacyc:CYTIDEAM2-RXN, no gene assigned.
- metacyc:URIDINE + metacyc:ATP → metacyc:UMP + metacyc:PROTON + metacyc:ADP in the cell. metacyc:URIDINEKIN-RXN, no gene assigned.
- metacyc:NADH + metacyc:PROTON + metacyc:METHYLBUT-CPD → metacyc:NAD + metacyc:CPD-7033 in the cell. metacyc:RXN-7694, no gene assigned.
- metacyc:CPD-13694 + metacyc:NAD → metacyc:CPD-13695 + metacyc:NADH + metacyc:PROTON in the cell. metacyc:RXN-12705, no gene assigned.
- metacyc:S-LACTOYL-GLUTATHIONE + metacyc:WATER ⇌ metacyc:GLUTATHIONE + metacyc:D-LACTATE + metacyc:PROTON in the cell. metacyc:GLYOXII-RXN, no gene assigned.
- metacyc:Kanamycins + metacyc:ATP ⇌ metacyc:ADP + metacyc:Kanamycin-3-phosphates + metacyc:PROTON in the cell. metacyc:KANAMYCIN-KINASE-RXN, no gene assigned.
- metacyc:CPD0-2030 + metacyc:WATER ⇌ metacyc:SER + metacyc:PROTON + metacyc:GLYCEROL-3P in the cell. metacyc:RXN-14136, no gene assigned.
- metacyc:CPD-13172 + metacyc:BENZYL-ALCOHOL + metacyc:PROTON → metacyc:CPD-13175 + metacyc:WATER in the cell. metacyc:RXN-12253, no gene assigned.
- 2 metacyc:PLASTOQUINONE + 4 metacyc:Light + 2 metacyc:WATER ⇌ 2 metacyc:PLASTOQUINOL-1 + metacyc:OXYGEN-MOLECULE in the cell. metacyc:PSII-RXN, no gene assigned.
- metacyc:Reduced-Flavoproteins + metacyc:TESTOSTERONE + metacyc:OXYGEN-MOLECULE → metacyc:Oxidized-Flavoproteins + metacyc:WATER + metacyc:19-HYDROXYTESTOSTERONE in the cell. metacyc:RXN66-347, no gene assigned.
- metacyc:WATER + metacyc:MALEAMATE → metacyc:MALEATE + metacyc:AMMONIA + metacyc:PROTON in the cell. metacyc:RXN-646, no gene assigned.
- metacyc:Quinones + metacyc:NADH-P-OR-NOP + metacyc:PROTON → metacyc:Reduced-Quinones + metacyc:NAD-P-OR-NOP in the cell. metacyc:NQOR-RXN, no gene assigned.
- metacyc:NAD-P-OR-NOP + metacyc:CPD-4702 → metacyc:NADH-P-OR-NOP + metacyc:CARBON-DIOXIDE + metacyc:CPD-4581 in the cell. metacyc:RXN66-318, no gene assigned.
- metacyc:Ox-FAD-Flavoproteins + metacyc:NADH-P-OR-NOP → metacyc:NAD-P-OR-NOP + metacyc:Red-FADH2-Flavoproteins in the cell. metacyc:FAD-RED-RXN, no gene assigned.
- metacyc:NAD-P-OR-NOP + metacyc:CPD-8619 → metacyc:NADH-P-OR-NOP + metacyc:CARBON-DIOXIDE + metacyc:CPD-8620 in the cell. metacyc:RXN66-23, no gene assigned.
- metacyc:NADH-P-OR-NOP + metacyc:PROTON + metacyc:CPD-14422 → metacyc:NAD-P-OR-NOP + metacyc:CPD-14419 in the cell. metacyc:RXN-12994, no gene assigned.
- metacyc:CPD-14419 → metacyc:CPD-14420 + metacyc:WATER in the cell. metacyc:RXN-13001, no gene assigned.
- metacyc:PHOSPHORIBOSYL-AMP + metacyc:WATER → metacyc:PHOSPHORIBOSYL-FORMIMINO-AICAR-P in the cell. metacyc:HISTCYCLOHYD-RXN, no gene assigned.
- metacyc:PHOSPHORIBOSYL-FORMIMINO-AICAR-P → metacyc:PHOSPHORIBULOSYL-FORMIMINO-AICAR-P in the cell. metacyc:PRIBFAICARPISOM-RXN, no gene assigned.
- metacyc:PHOSPHORIBULOSYL-FORMIMINO-AICAR-P + metacyc:GLN → metacyc:GLT + metacyc:AICAR + metacyc:D-ERYTHRO-IMIDAZOLE-GLYCEROL-P + metacyc:PROTON in the cell. metacyc:GLUTAMIDOTRANS-RXN, no gene assigned.
- metacyc:D-ERYTHRO-IMIDAZOLE-GLYCEROL-P → metacyc:IMIDAZOLE-ACETOL-P + metacyc:WATER in the cell. metacyc:IMIDPHOSDEHYD-RXN, no gene assigned.
- metacyc:CIS-ACONITATE + metacyc:WATER ⇌ metacyc:THREO-DS-ISO-CITRATE in the cell. metacyc:ACONITATEHYDR-RXN, no gene assigned.
- metacyc:CIT ⇌ metacyc:THREO-DS-ISO-CITRATE in the cell. metacyc:RXN-14047, no gene assigned.
- metacyc:THREO-DS-ISO-CITRATE + metacyc:NAD → metacyc:2-KETOGLUTARATE + metacyc:NADH + metacyc:CARBON-DIOXIDE in the cell. metacyc:ISOCITRATE-DEHYDROGENASE-NAD+-RXN, no gene assigned.
- metacyc:OXYGEN-MOLECULE + metacyc:CPD-12911 + metacyc:NADH + metacyc:FERRICYTOCHROME-B5 → metacyc:CPD-12912 + metacyc:FERROCYTOCHROME-B5 + 2 metacyc:WATER + metacyc:NAD in the cell. metacyc:RXN-11936, no gene assigned.
- metacyc:PHE + metacyc:OXYGEN-MOLECULE + metacyc:WATER → metacyc:CARBON-DIOXIDE + metacyc:PHENYLACETALDEHYDE + metacyc:AMMONIA + metacyc:HYDROGEN-PEROXIDE in the cell. metacyc:RXN-8990, no gene assigned.
- metacyc:CPD-14594 + metacyc:WATER → metacyc:GLC + metacyc:LINAMARIN in the cell. metacyc:RXN-13602, no gene assigned.
- metacyc:DCDP + metacyc:WATER → metacyc:DCMP + metacyc:Pi + metacyc:PROTON in the cell. metacyc:RXN-14187, no gene assigned.
- metacyc:CPD-3945 + metacyc:PROTON + metacyc:NADPH → metacyc:CPD-3946 + metacyc:NADP in the cell. metacyc:RXN-4229, no gene assigned.
- metacyc:GLT-tRNAs + metacyc:NADP + metacyc:GLUTAMATE-1-SEMIALDEHYDE ⇌ metacyc:NADPH + metacyc:Charged-GLT-tRNAs in the cell. metacyc:GLUTRNAREDUCT-RXN, no gene assigned.
- metacyc:2-trans-4-cis-dienoyl-CoAs + metacyc:NADPH → metacyc:Trans-3-enoyl-CoAs + metacyc:PROTON + metacyc:NADP in the cell. metacyc:RXN-7835, no gene assigned.
- metacyc:ASCORBATE + metacyc:CPD1F-131 + metacyc:PROTON → metacyc:CPD1F-130 + metacyc:L-DEHYDRO-ASCORBATE + metacyc:WATER in the cell. metacyc:RXN-7985, no gene assigned.
- metacyc:GERANYL-PP + metacyc:WATER → metacyc:CPD-8996 + metacyc:PPI in the cell. metacyc:4.2.3.26-RXN, no gene assigned.
- metacyc:NAD-P-OR-NOP + metacyc:CPD-12936 + metacyc:WATER → metacyc:CPD-12937 + metacyc:PROTON + metacyc:NADPH in the cell. metacyc:RXN-12000, no gene assigned.
- metacyc:NADPH + 2 metacyc:CPD0-2482 + metacyc:PROTON → metacyc:NADP + 2 metacyc:FE+2 + 2 metacyc:CPD0-2483 in the cell. metacyc:RXN0-6941, no gene assigned.
- 2 metacyc:Reduced-adrenal-ferredoxins + metacyc:NADP ⇌ 2 metacyc:Oxidized-adrenal-ferredoxins + metacyc:NADPH + metacyc:PROTON in the cell. metacyc:RXN-13685, no gene assigned.
- metacyc:ATP + metacyc:B-ALANINE + metacyc:L-PANTOATE ⇌ metacyc:PHOSPHATE-GROUP + metacyc:PROTON + metacyc:ADP + metacyc:PANTOTHENATE in the cell. metacyc:RXN-14175, no gene assigned.
- metacyc:ATP + metacyc:PANTOTHENATE → metacyc:ADP + metacyc:PROTON + metacyc:4-P-PANTOTHENATE in the cell. metacyc:PANTOTHENATE-KIN-RXN, no gene assigned.
- metacyc:CTP + metacyc:CYS + metacyc:4-P-PANTOTHENATE → metacyc:PROTON + metacyc:PPI + metacyc:R-4-PHOSPHOPANTOTHENOYL-L-CYSTEINE + metacyc:CMP in the cell. metacyc:P-PANTOCYSLIG-RXN, no gene assigned.
- metacyc:2-KETOGLUTARATE + metacyc:NADPH + metacyc:PROTON + metacyc:GLN → 2 metacyc:GLT + metacyc:NADP in the cell. metacyc:GLUTAMATESYN-RXN, no gene assigned.
- metacyc:Oxidized-flavodoxins + metacyc:NADPH + metacyc:PROTON ⇌ metacyc:Reduced-flavodoxins + metacyc:NADP in the cell. metacyc:FLAVONADPREDUCT-RXN, no gene assigned.
- metacyc:OH-ACYL-ACP + metacyc:NADP ⇌ metacyc:B-KETOACYL-ACP + metacyc:NADPH + metacyc:PROTON in the cell. metacyc:3-OXOACYL-ACP-REDUCT-RXN, no gene assigned.
- metacyc:ATP + metacyc:SHIKIMATE ⇌ metacyc:ADP + metacyc:PROTON + metacyc:SHIKIMATE-5P in the cell. metacyc:SHIKIMATE-KINASE-RXN, no gene assigned.
- metacyc:THIAMINE + metacyc:WATER ⇌ metacyc:THZ + metacyc:HMP + metacyc:PROTON in the cell. metacyc:THIAMINASE-RXN, no gene assigned.
- metacyc:CARBOXYPHENYLAMINO-DEOXYRIBULOSE-P + metacyc:PROTON → metacyc:INDOLE-3-GLYCEROL-P + metacyc:CARBON-DIOXIDE + metacyc:WATER in the cell. metacyc:IGPSYN-RXN, no gene assigned.
- metacyc:UTP + 2 metacyc:WATER → metacyc:UMP + 2 metacyc:Pi + 2 metacyc:PROTON in the cell. metacyc:RXN-12199, no gene assigned.
- 2 metacyc:OXYGEN-MOLECULE + 2 metacyc:NADPH + 2 metacyc:PROTON + metacyc:PHE → 2 metacyc:NADP + metacyc:CARBON-DIOXIDE + 3 metacyc:WATER + metacyc:CPD-13031 in the cell. metacyc:RXN-4602, no gene assigned.
- metacyc:CREATINE + metacyc:WATER → metacyc:SARCOSINE + metacyc:UREA in the cell. metacyc:CREATINASE-RXN, no gene assigned.
- metacyc:S-ADENOSYLMETHIONINE + metacyc:SARCOSINE → metacyc:ADENOSYL-HOMO-CYS + metacyc:PROTON + metacyc:DIMETHYL-GLYCINE in the cell. metacyc:RXN-9679, no gene assigned.
- metacyc:ADP-D-Ribosyl-Acceptors + metacyc:NAD ⇌ metacyc:ADP-D-Ribosyl-Acceptors + metacyc:PROTON + metacyc:NIACINAMIDE in the cell. metacyc:NAD+-ADP-RIBOSYLTRANSFERASE-RXN, no gene assigned.
- metacyc:QUEUINE + metacyc:PROTON + metacyc:Guanine34-in-tRNAs ⇌ metacyc:tRNAs-with-queuosine + metacyc:GUANINE in the cell. metacyc:QUEUOSINE-TRNA-RIBOSYLTRANSFERASE-RXN, no gene assigned.
- metacyc:GUANINE + metacyc:WATER → metacyc:XANTHINE + metacyc:AMMONIA in the cell. metacyc:GUANINE-DEAMINASE-RXN, no gene assigned.
- metacyc:OXYGEN-MOLECULE + metacyc:XANTHINE + metacyc:WATER → metacyc:URATE + metacyc:HYDROGEN-PEROXIDE in the cell. metacyc:XANTHINE-OXIDASE-RXN, no gene assigned.
- metacyc:S-ADENOSYLMETHIONINE + metacyc:Guanine10-in-tRNA ⇌ metacyc:ADENOSYL-HOMO-CYS + metacyc:PROTON + metacyc:tRNA-Containing-N2-Methylguanine-10 in the cell. metacyc:RXN-12369, no gene assigned.
- metacyc:S-ADENOSYLMETHIONINE + metacyc:tRNA-Containing-N2-Methylguanine-10 ⇌ metacyc:ADENOSYL-HOMO-CYS + metacyc:PROTON + metacyc:tRNA-Containing-N2-dimethylguanine-10 in the cell. metacyc:RXN-12372, no gene assigned.
- 2 metacyc:S-ADENOSYLMETHIONINE + metacyc:Guanine10-in-tRNA ⇌ 2 metacyc:ADENOSYL-HOMO-CYS + metacyc:tRNA-Containing-N2-dimethylguanine-10 + 2 metacyc:PROTON in the cell. metacyc:RXN-12373, no gene assigned.
- metacyc:S-ADENOSYLMETHIONINE + metacyc:Guanine37-in-tRNA ⇌ metacyc:ADENOSYL-HOMO-CYS + metacyc:tRNA-Containing-N1-Methylguanine-37 + metacyc:PROTON in the cell. metacyc:RXN-12458, no gene assigned.
- metacyc:S-ADENOSYLMETHIONINE + metacyc:Guanine9-in-tRNA ⇌ metacyc:ADENOSYL-HOMO-CYS + metacyc:tRNA-Containing-N1-Methylguanine-9 + metacyc:PROTON in the cell. metacyc:RXN-12459, no gene assigned.
- metacyc:ATP + metacyc:THR + metacyc:PROTON + metacyc:THR-tRNAs → metacyc:AMP + metacyc:PPI + metacyc:Charged-THR-tRNAs in the cell. metacyc:THREONINE--TRNA-LIGASE-RXN, no gene assigned.
- metacyc:ATP + metacyc:TYR + metacyc:PROTON + metacyc:TYR-tRNAs → metacyc:AMP + metacyc:PPI + metacyc:Charged-TYR-tRNAs in the cell. metacyc:TYROSINE--TRNA-LIGASE-RXN, no gene assigned.
- metacyc:ATP + metacyc:L-ALPHA-ALANINE + metacyc:PROTON + metacyc:ALA-tRNAs → metacyc:AMP + metacyc:PPI + metacyc:Charged-ALA-tRNAs in the cell. metacyc:ALANINE--TRNA-LIGASE-RXN, no gene assigned.
- metacyc:ATP + metacyc:CYS + metacyc:PROTON + metacyc:CYS-tRNAs → metacyc:AMP + metacyc:PPI + metacyc:Charged-CYS-tRNAs in the cell. metacyc:CYSTEINE--TRNA-LIGASE-RXN, no gene assigned.
- metacyc:ATP + metacyc:ILE + metacyc:PROTON + metacyc:ILE-tRNAs → metacyc:AMP + metacyc:PPI + metacyc:Charged-ILE-tRNAs in the cell. metacyc:ISOLEUCINE--TRNA-LIGASE-RXN, no gene assigned.
- metacyc:ATP + metacyc:SER + metacyc:PROTON + metacyc:SEC-tRNAs → metacyc:L-seryl-SEC-tRNAs + metacyc:AMP + metacyc:PPI in the cell. metacyc:RXN0-2161, no gene assigned.
- metacyc:L-seryl-SEC-tRNAs + metacyc:ATP ⇌ metacyc:O-phospho-L-seryl-tRNASecs + metacyc:ADP in the cell. metacyc:RXN-10038, no gene assigned.
- metacyc:UMP + metacyc:ATP ⇌ metacyc:UDP + metacyc:ADP in the cell. metacyc:RXN-12002, no gene assigned.
- metacyc:5-Dephospho-DNA + metacyc:ATP ⇌ metacyc:ADP + metacyc:5-Phospho-DNA in the cell. metacyc:POLYNUCLEOTIDE-5-HYDROXYL-KINASE-RXN, no gene assigned.
- metacyc:ATP + metacyc:General-Protein-Substrates ⇌ metacyc:ADP + metacyc:General-Phos-Protein-Substrates in the cell. metacyc:2.7.11.22-RXN, no gene assigned.
- metacyc:Dep-HMG-CoA-reductase-NADPH-kinases + metacyc:ATP ⇌ metacyc:ADP + metacyc:HMG-CoA-reductase-NADPH-kinases in the cell. metacyc:DEPHOSPHO-REDUCTASE-KINASE-KINASE-RXN, no gene assigned.
- metacyc:ATP + metacyc:Branched-chain-2-keto-acid-deHase ⇌ metacyc:ADP + metacyc:Branched-chain-2-keto-acid-deH-P in the cell. metacyc:2.7.11.4-RXN, no gene assigned.
- metacyc:ATP + metacyc:Pyruvate-dehydrogenases ⇌ metacyc:Phosphorylated-pyruvate-dehydrogenases + metacyc:ADP in the cell. metacyc:2.7.11.2-RXN, no gene assigned.
- metacyc:ATP + metacyc:Tau-proteins ⇌ metacyc:O-phospho-tau-proteins + metacyc:ADP in the cell. metacyc:TAU-PROTEIN-KINASE-RXN, no gene assigned.
- metacyc:ATP + metacyc:3-H-3-M-GLUTARYL-COA-REDUCTASES ⇌ metacyc:ADP + metacyc:3-H-3-M-GLUTARYL-COA-REDUCTASES-P in the cell. metacyc:2.7.1.109-RXN, no gene assigned.
- metacyc:ATP + metacyc:General-Protein-Substrates ⇌ metacyc:ADP + metacyc:General-Phos-Protein-Substrates in the cell. metacyc:2.7.11.17-RXN, no gene assigned.
- metacyc:DADP + metacyc:Ox-Thioredoxin + metacyc:WATER ⇌ metacyc:ADP + metacyc:Red-Thioredoxin in the cell. metacyc:ADPREDUCT-RXN, no gene assigned.
- metacyc:Reduced-NrdH-Proteins + metacyc:ADP → metacyc:Oxidized-NrdH-Proteins + metacyc:DADP + metacyc:WATER in the cell. metacyc:RXN0-747, no gene assigned.